Curated chemical-gene interactions, Comparative Toxicogenomics Database
Organism: organism not stated

The compound results in decreased activity of protein:
- PPP2CA (PMID 16936753)

The compound results in increased phosphorylation of protein:
- RBL2 (PMID 16936753)

Compound: fostriecin (MeSH C040313)
